conserved hypothetical protein (PA2269)

Organism: Pseudomonas aeruginosa PAO1
Location: Cytoplasmic Membrane
General function: transmembrane transport

Gene Ontology:
Component: integral component of membrane
Process: transmembrane transport